# CCHa2
Organism: Drosophila melanogaster
Protein name: Neuropeptide CCHamide-2

Receptors in cell-cell communication lists:
- CCHa2-R (Neuropeptide CCHamide-2 receptor): listed by FlyPhoneDB2; other; high rank; annotation